chlorocresol
Rattus norvegicus, Comparative Toxicogenomics Database, MeSH C006984

Effects on cell and tissue processes:
- chlorocresol results in increased calcium ion import, in Myocytes, Cardiac, Cells, Cultured (PMID 28086193)
